EC 3.4.13.20: beta-Ala-His dipeptidase (BRENDA) (part 2 of 2)
Reaction: preferential hydrolysis of the beta-Ala-/-His dipeptide (carnosine), and also anserine, Xaa-/-His dipeptides and other dipeptides including homocarnosine

Localisation:
- cytosol; Homo sapiens, Rattus norvegicus [Riedl 2007, Otani 2008]
- extracellular; Homo sapiens [Riedl 2007, Teufel 2002]

Source tissue:
- the enzyme activity in tissues is roughly proportional to blood content for all the tissues except brain, indicating that serum carnosinase is present in the trapped blood of these tissues; Homo sapiens [Jackson 1991]
- blood; Homo sapiens [Yeum 2010]
- blood serum; Homo sapiens [Cacciatore 2005]
- blood serum (concentration varies greatly between individuals); Homo sapiens [Lenney 1982]
- blood serum (not in serum of other mammals); Homo sapiens [Jackson 1991]
- blood serum (substantial decrease in serum carnosinase activity at the onset and during cardiopulmonary bypass surgery. Just before anesthesia, heparinization, opening of the thoracic cavity, and administration of any additional drugs, the mean serum carnosinase activity decreases by 35%); Homo sapiens [Schoen 2003]
- brain; Homo sapiens, Mus musculus [Jackson 1991, Min 2008]
- brain (of adult. No expression in fetal brain); Homo sapiens [Teufel 2002]
- brain (the enzyme is synthesized in brain, where it is secreted into cerebrospinal fluid); Homo sapiens [Schoen 2003]
- central nervous system; Homo sapiens [Teufel 2002]
- central nervous system (the enzyme is enriched in several specific neuronal populations in the central nervous system); Mus musculus [Otani 2005]
- cerebrospinal fluid (CN1 activity is considerably higher in serum than in cerebrospinal fluid); Homo sapiens [Peters 2010]
- hypothalamus (highly expressed in tuberomammillary nucleus of the hypothalamus); Mus musculus [Otani 2005]
- hypothalamus (in the tuberomammillary nucleus of the hypothalamus); Rattus norvegicus [Otani 2008]
- kidney; Rattus norvegicus, Mus musculus [Kurata 2006, Peters 2017]
- liver (low expresion); Homo sapiens [Teufel 2002]
- muscle; Homo sapiens [Araujo 2008]
- olfactory bulb (highly expressed in the mitral cell layer of the olfactory bulb); Mus musculus [Otani 2005]
- serum; Homo sapiens [Zhang 2004, Vistoli 2009, Araujo 2008, Stvolinsky 2010]
- serum (CN1 activity is considerably higher in serum than in cerebrospinal fluid); Homo sapiens [Peters 2010]
- serum (cDNA generated from serum); Homo sapiens [Inaba 2010]
- thalamus (highly expressed in parafascicular nucleus of the thalamus); Mus musculus [Otani 2005]
- urine; Homo sapiens [Yeum 2010]

Post-translational modification:
- glycoprotein; Homo sapiens [Jackson 1991]
- glycoprotein (after treatment with PNGase F, molecular mass shifts from 82000 Da to 62000 Da, SDS-PAGE); Homo sapiens [Teufel 2002]
- glycoprotein (secreted enzyme shows a molecular weight of 92000 Da, cytosolic protein of 86000 Da and 88000 Da, respectively. PNGase-treated protein has a molecular weight of 86000 Da); Homo sapiens [Riedl 2007]
- proteolytic modification (the active protein is derived from the precursor by elimination of the N-terminal Met residue and cleavage of the Gly249-Ser250 peptide bond without additional loss of residues. The active enzyme contains two polypeptides corresponding to residues 2-249 (alpha-subunit) and 250-375 (beta-subunit) of the precursor); Brucella anthropi [Fanuel 1999a]
- proteolytic modification (the mature enzyme with two polypeptide chains (alpha and beta) is formed by the cleavage of Gly238-Ser239 peptide bond of the 366-residue precursor); Pseudomonas sp. [Komeda 2005]

Variants:
- expression of constructs varying in CTG repeats coding for 4,5,6,7,or 8 leucines in the signal peptide. Enzyme secretion is significantly higher in cells expressing variants with more than five leucins in the signal peptide; Homo sapiens [Riedl 2007]
- liver-specific expression of enzyme in db/db mice, a model of type 2 diabetes. Transgenic mice shows reduced body weight as a result of glucosuria. Fasting plasma glucose as well as hemoglobin A1C levels rise earlier and remain higher throughout their life than in control animals. Serum fasting insulin levels are low and elevated by L-carnosine feeding. Insulin resistance and insulin secretion are not significantly affected by L-carnosine serum levels. Instead, a significant correlation of L-carnosine levels with beta-cell mass is observed; Homo sapiens [Sauerhoefer 2007]
- natural polymorphisms of CDNP12 gene. Detection of a rare 8-leucine allele, of a rare duplication, p.L13_V15dup, and a frameshift deletion, L17fsX20; Homo sapiens [Zschocke 2006]
- transfection of Cos-7 cells with different gene constructs varying in CTG repeats. CNDP1 secretion is significantly higher in cells expressing variants with more than five leucines in the signal peptide of the protein. With increasing length of the CTG repeat, the percentage of secreted carnosinase increases; Homo sapiens [Riedl 2007]
- using human CN1 gene a whole cell biocatalyst displaying CN1 on the yeast cell surface with alpha-agglutinin as the anchor protein is constructed. CN1-displaying yeast cells show hydrolytic activity for carnosine in hydrophobic organic solvents. CN1-displaying yeast cells can synthesize carnosine from nonprotected amino acids as substrates in hydrophobic organic solvents and in a hydrophobic ionic liquid; Homo sapiens [Inaba 2010]
- C102S (efficiency for carnosine degradation is not influenced by the addition of cysteine); Mus musculus [Peters 2017]
- C229S (addition of cysteine to C229S significantly reduces CN1 catalytic efficiency); Mus musculus [Peters 2017]
- D166A (mutation in putative metal binding site, complete loss of activity); Homo sapiens [Teufel 2002]
- E201A (mutation in putative metal binding site, complete loss of activity); Homo sapiens [Teufel 2002]
- E201A/D229A (mutation in putative metal binding site, complete loss of activity); Homo sapiens [Teufel 2002]
- G249A (the precursor is not processeed at the Gly249-Ser250 peptide bond. Production of an uncleaved and inactive protein); Brucella anthropi [Fanuel 1999a]
- G249D (the precursor is not processeed at the Gly249-Ser250 peptide bond. Production of an uncleaved and inactive protein); Brucella anthropi [Fanuel 1999a]
- H133A (mutation in putative metal binding site, complete loss of activity); Homo sapiens [Teufel 2002]
- H228A (inactive); Mus musculus [Unno 2008]
- S250A (the precursor is not processeed at the Gly249-Ser250 peptide bond. Production of an uncleaved and inactive protein); Brucella anthropi [Fanuel 1999a]
- S250C (the precursor is not processeed at the Gly249-Ser250 peptide bond. Production of an uncleaved and inactive protein); Brucella anthropi [Fanuel 1999a]
- S250T (the precursor is not processeed at the Gly249-Ser250 peptide bond. Production of an uncleaved and inactive protein); Brucella anthropi [Fanuel 1999a]

Subunits:
- x * 13737 + x * 26564, electrospray mass spectrometry; Brucella anthropi [Fanuel 1999a]
- x * 15000 + x * 30000, SDS-PAGE; Brucella anthropi [Fanuel 1999a]
- x* 92000, SDS-PAGE of secreted protein, x * 86000 and x * 88000, SDS-PAGE of cytosolic protein; Homo sapiens [Riedl 2007]
- dimer (2 * 75000, subunits are connected by one or more disulfide bonds, SDS-PAGE); Homo sapiens [Jackson 1991]
- dimer (2 * 82000, SDS-PAGE, 2 * 63700, MALDI-TOF, 2 * 52800, calculated); Homo sapiens [Teufel 2002]
- homodimer (x-ray crystallography); Mus musculus [Unno 2008]
- monomer (1 * 65000, SDS-PAGE); Homo sapiens [Peters 2010]
- octamer (alpha4beta4, 2 * 13000 + 2 * 27000, SDS-PAGE); Pseudomonas sp. [Komeda 2005]

Molecular weight:
- 13000 Da (alpha4beta4, 2 * 13000 + 2 * 27000, SDS-PAGE); Pseudomonas sp. [Komeda 2005]
- 130000 Da (SDS-PAGE, reducing conditions); Homo sapiens [Peters 2010]
- 13737 Da (x * 13737 + x * 26564, electrospray mass spectrometry); Brucella anthropi [Fanuel 1999a]
- 15000 Da (x * 15000 + x * 30000, SDS-PAGE); Brucella anthropi [Fanuel 1999a]
- 150000 Da (SDS-PAGE, non-reducing conditions or reducing conditions); Homo sapiens [Peters 2010]
- 150000 Da (gel filtration); Pseudomonas sp. [Komeda 2005]
- 160000 Da (gel filtration); Homo sapiens [Lenney 1982]
- 167000 Da (gel filtration); Homo sapiens [Teufel 2002]
- 26564 Da (x * 13737 + x * 26564, electrospray mass spectrometry); Brucella anthropi [Fanuel 1999a]
- 27000 Da (alpha4beta4, 2 * 13000 + 2 * 27000, SDS-PAGE); Pseudomonas sp. [Komeda 2005]
- 30000 Da (x * 15000 + x * 30000, SDS-PAGE); Brucella anthropi [Fanuel 1999a]
- 52800 Da (2 * 82000, SDS-PAGE, 2 * 63700, MALDI-TOF, 2 * 52800, calculated); Homo sapiens [Teufel 2002]
- 63700 Da (2 * 82000, SDS-PAGE, 2 * 63700, MALDI-TOF, 2 * 52800, calculated); Homo sapiens [Teufel 2002]
- 65000 Da (SDS-PAGE, non-reducing conditions); Homo sapiens [Peters 2010]
- 75000 Da (2 * 75000, subunits are connected by one or more disulfide bonds, SDS-PAGE); Homo sapiens [Jackson 1991]
- 82000 Da (2 * 82000, SDS-PAGE, 2 * 63700, MALDI-TOF, 2 * 52800, calculated); Homo sapiens [Teufel 2002]
- 86000 Da (x* 92000, SDS-PAGE of secreted protein, x * 86000 and x * 88000, SDS-PAGE of cytosolic protein); Homo sapiens [Riedl 2007]
- 88000 Da (x* 92000, SDS-PAGE of secreted protein, x * 86000 and x * 88000, SDS-PAGE of cytosolic protein); Homo sapiens [Riedl 2007]

pH optimum:
- 4.4; Homo sapiens [Jackson 1991]
- 4.7; Homo sapiens [Lenney 1982]
- 7.4 (assay at); Homo sapiens [Inaba 2010]
- 7.5-8.5 (broad); Homo sapiens [Teufel 2002]
- 8 (assay at); Brucella anthropi, Pseudomonas sp. [Fanuel 1999a, Heck 2006, Komeda 2005]
- 8-8.5; Homo sapiens [Lenney 1982]
- 8.5 (assay at); Homo sapiens [Stvolinsky 2010]
- 9-10; Pseudomonas sp. [Komeda 2005]

Temperature optimum:
- 25 °C (assay at); Brucella anthropi [Heck 2006]
- 30 °C (assay at); Homo sapiens, Brucella anthropi, Pseudomonas sp. [Inaba 2010, Fanuel 1999a, Komeda 2005]
- 37 °C (assay at); Homo sapiens [Yeum 2010, Stvolinsky 2010]
- 60 °C; Pseudomonas sp. [Komeda 2005]

pI:
- 4.5 (calculated); Homo sapiens [Teufel 2002]

pH stability:
- 6-11 (30°C, 10 min, stable); Pseudomonas sp. [Komeda 2005]
- 7.5-8.2 (maximal stability at 50°C); Homo sapiens [Lenney 1982]

Thermal stability:
- 37 °C (up to 8 h the activity remains within 97.5% of the initial value, thereafter the activity decreases slowly); Homo sapiens [Schoen 2003]
- 45 °C (10 min, stable below); Pseudomonas sp. [Komeda 2005]
- 50 °C (10 min, 13% loss of activity); Pseudomonas sp. [Komeda 2005]
- 50 °C (30 min, pH 7.8, stable, thermostability improved by the presence of 0.25 mM MnCl2, stability is very poor in the presence of 0.25 mM cadmium or calcium); Homo sapiens [Lenney 1982]
- 55 °C (10 min, 51% loss of activity); Pseudomonas sp. [Komeda 2005]
- 60 °C (10 min, complete inactivation); Pseudomonas sp. [Komeda 2005]

Stability:
- inactivation during DEAE-cellulose chromatography, slow reactivation when concentrated and stored at 4°C; Homo sapiens [Jackson 1991]

Storage:
- -80°C, stable for several weeks in serum; Homo sapiens [Lenney 1982]
- 4°C, stable for a day or two in serum; Homo sapiens [Lenney 1982]

Crystal structure:
- active-site modeling of DmpA. Based on the crystal structure and the catalytic mechanism proposed for DmpA, carnosine is manually introduced into the active site of the enzyme. The model shows that carnosine fits excellently, in line with the high specific activity for this substrate; Brucella anthropi [Heck 2006]
- complexed with bestatin together with Zn2+, hanging drop vapour diffusion method, using 20% polyethylene glycol 3350 and 0.2 M potassium fluoride; Mus musculus [Unno 2008]
- crystal structure of the enzyme determined to 1.82 A resolution using the multiple isomorphous replacement method. The heterodimer folds into a single domain organised as an alphabetabetaalpha sandwich in which two mixed beta sheets are flanked on both sides by two alpha helices; Brucella anthropi [Bompard-Gilles 2000]
- hangig-drop vapor-diffusion method. Two crystal forms are obtained at 21°C in 13-16% PEG 2000 monomethylether at pH 9.0, adding either 0.2 M magnesium chloride or 1 M lithium chloride. Crystals of the first form belong to the space group C222(1) and diffract to 3.0 A resolution. Crystals of the second form belong to the space group P2(1)2(1)2 and diffract to 2.3 A resolution; Brucella anthropi [Bompard-Gilles 1999]

Cloning:
- a stable HeLa cell line expressing recombinant human serum carnosinase CN1 is established; Homo sapiens [Bellia 2009]
- expressed in Escherichia coli strain BL21(DE3)pLysS; Mus musculus [Unno 2008]
- expression in CHO cell; Homo sapiens [Teufel 2002]
- expression in COS-7 cell; Homo sapiens [Riedl 2007]
- expression in db/db mice, a model of type 2 diabetes; Homo sapiens [Sauerhoefer 2007]
- expression in Escherichia coli; Mus musculus, Brucella anthropi, Pseudomonas sp. [Otani 2005, Fanuel 1999b, Heck 2006, Komeda 2005]
- human CN1 gene is expressed in Saccharomyces cerevisiae on the yeast cell surface with alpha-agglutinin as the anchor protein; Homo sapiens [Inaba 2010]

Purification:
- glutathione-Sepharose bead chromatography and Superdex 200 gel filtration; Mus musculus [Unno 2008]
- partial; Brucella anthropi [Fanuel 1999b]
- recombinant enzyme; Homo sapiens [Teufel 2002]
- recombinant enzyme is purified from the Escherichia coli JM109 harboring p2DAPEX with a recovery of 10.3%; Pseudomonas sp. [Komeda 2005]
- using DEAE Sephacel and UnoQ chromatography; Homo sapiens [Bellia 2009]

Application:
- analysis (a validated method for measuring serum carnosinase activity in serum and heparin plasma); Homo sapiens [Schoen 2003]
- medicine (CNDP1 secretion is significantly higher in cells expressing variants with more than five leucines in the signal peptide of the protein. This explains why individuals homozygous for the 5L allele have low serum carnosinase activity and why diabetic patients homozygous for CNDP1 5L are protected against diabetic nephropathy); Homo sapiens [Riedl 2007]
- medicine (diabetic patients with the CDDP1 Mannheim variant(shortest allelic form) are less susceptible for nephropathy); Homo sapiens [Janssen 2005]
- medicine (liver-specific expression of enzyme in db/db mice, a model of type 2 diabetes. Transgenic mice shows reduced body weight as a result of glucosuria. Fasting plasma glucose as well as hemoglobin A1C levels rise earlier and remain higher throughout their life than in control animals. Serum fasting insulin levels are low and elevated by L-carnosine feeding. Insulin resistance and insulin secretion are not significantly affected by L-carnosine serum levels. Instead, a significant correlation of L-carnosine levels with beta-cell mass is observed); Homo sapiens [Sauerhoefer 2007]
- medicine (monoclonal antibody RYSK173 recognizes a sequence within the transition metal binding site of CNDP1. The CN-1 RYSK173 proportion appears overall increased in end-stage renal disease patients, yet it decreases during hemodialysis possibly as a consequence of a relative increase in transition metal bound enzyme); Homo sapiens [Zhang 2016]
- medicine (no difference in allele or genotype frequency between centenarians and their control group, or between vascular patiens and their control group. Detection of a rare 8-leucine allele, of a rare duplication, p.L13_V15dup, and a frameshift deletion, L17fsX20); Homo sapiens [Zschocke 2006]
- medicine (serum CNDP1 concentrations associate with CNDP1 genotype and renal function in patients with type 2 diabetes mellitus. CNDP1 (CTG)5 homozygous patients with type 2 diabetes mellitus with diabetic nephropathy have significantly lower CNDP1 concentrations and activity than those without nephropathy. Lower serum CNDP1 concentrations correlate with impaired renal function and to a lesser extend with the CNDP1 genotype); Homo sapiens [Zhang 2019]
- medicine (study on carnosinase activity in patients with Alzheimer's disease and with mixed dementia. Enzyme activity levels in the mixed disease group are significantly lower than the Alzheimer's disease group and the mixed disease group demonstrates a significant trend with carnosidase activity decreasing with duration of disease. Both Alzheimer and mixed disease patients on any demetia medication have higher carnosinase activity compared to those not taking a dementia medication, and enzyme activity is higher in patients who regurlarly exercise compared to those who do not exercise regurlarly); Homo sapiens [Balion 2007]
- medicine (the renoprotective effect of L-carnosine on ischemic acute renal failure is induced by its conversion to L-histidine and L-histamine and is mediated through the activation of histamine H3 receptors in the central nervous system); Rattus norvegicus [Kurata 2006]
- synthesis (attachment of a beta-amino acid to the N-terminus of a natural alpha-peptide. N-terminal beta-amino acid residues may be considered as protective groups against proteolytic enzymes in vitro and in vivo); Brucella anthropi [Heck 2007]

Names used:
- carnosinase; Homo sapiens, Mus musculus [Vistoli 2009, Unno 2008, Min 2008, Araujo 2008, Peters 2010, Stvolinsky 2010, Zhang 2019]
- carnosinase-1; Homo sapiens [Sauerhoefer 2007]
- CN1; Homo sapiens, Mus musculus [Teufel 2002, Peters 2010, Bellia 2009, Inaba 2010, Peters 2017]
- CN2; Rattus norvegicus, Mus musculus [Otani 2008, Unno 2008]
- CNDP dipeptidase 2; Rattus norvegicus [Otani 2008]
- CNDP1; Homo sapiens, Mus musculus [Janssen 2005, Zhang 2019, Peters 2017]
- CNDP2; Rattus norvegicus [Otani 2008]
- cytosolic non-specific dipeptidase 2; Rattus norvegicus [Otani 2008]
- DmpA; Brucella anthropi, Pseudomonas sp. [Bompard-Gilles 1999, Fanuel 1999a, Fanuel 1999b, Heck 2006, Heck 2007, Komeda 2005, Bompard-Gilles 2000]
- serum carnosinase; Homo sapiens [Vistoli 2006, Yeum 2010]
- tissue carnosinase; Rattus norvegicus [Otani 2008]

References:
[Lenney 1982] Lenney, J.F.; George, R.P.; Weiss, A.M.; Kucera, C.M.; Chan, P.W.H.; Rinzler, G.S. Human serum carnosinase: characterization, distinction from cellular carnosinase, and activation by cadmium (1982), Clin. Chim. Acta, 123, 221-231.
[Jackson 1991] Jackson, M.C.; Kucera, C.M.; Lenney, J.F. Purification and properties of human serum carnosinase (1991), Clin. Chim. Acta, 196, 193-206.
[Schoen 2003] Schoen, P.; Everts, H.; de Boer, T.; van Oeveren, W. Serum carnosinase activity in plasma and serum: validation of a method and values in cardiopulmonary bypass surgery (2003), Clin. Chem., 49, 1930-1932.
[Cacciatore 2005] Cacciatore, I.; Cocco, A.; Costa, M.; Fontana, M.; Lucente, G.; Pecci, L.; Pinnen, F. Biochemical properties of new synthetic carnosine analogues containing the residue of 2,3-diaminopropionic acid: the effect of N-acetylation (2005), Amino Acids, 28, 77-83.
[Zhang 2004] Zhang, H.; Chen, J.; Waldherr, C.; Hinni, K.; Waser, B.; Reubi, J.C.; Maecke, H.R. Synthesis and evaluation of bombesin derivatives on the basis of pan-bombesin peptides labeled with indium-111, lutetium-177, and yttrium-90 for targeting bombesin receptor-expressing tumors (2004), Cancer Res., 64, 6707-6715.
[Janssen 2005] Janssen, B.; Hohenadel, D.; Brinkkoetter, P.; Peters, V.; Rind, N.; Fischer, C.; Rychlik, I.; Cerna, M.; Romzova, M.; de Heer, E.; Baelde, H.; Bakker, S.J.; Zirie, M.; Rondeau, E.; Mathieson, P.; Saleem, M.A.; Meyer, J.; Koeppel, H.; Sauerhoefer, S.; Bartram, C.R.; Nawroth, P.; Hammes, H.P.; Yard, B.A.; Zschocke, J.; van der Woude, F.J. Carnosine as a protective factor in diabetic nephropathy: association with a leucine repeat of the carnosinase gene CNDP1 (2005), Diabetes, 54, 2320-2327.
[Otani 2005] Otani, H.; Okumura, N.; Hashida-Okumura, A.; Nagai, K. Identification and characterization of a mouse dipeptidase that hydrolyzes L-carnosine (2005), J. Biochem., 137, 167-175.
[Vistoli 2006] Vistoli, G.; Pedretti, A.; Cattaneo, M.; Aldini, G.; Testa, B. Homology modeling of human serum carnosinase, a potential medicinal target, and MD simulations of its allosteric activation by citrate (2006), J. Med. Chem., 49, 3269-3277.
[Balion 2007] Balion, C.M.; Benson, C.; Raina, P.S.; Papaioannou, A.; Patterson, C.; Ismaila, A.S. Brain type carnosinase in dementia: a pilot study (2007), BMC Neurol., 7, 38.
[Riedl 2007] Riedl, E.; Koeppel, H.; Brinkkoetter, P.; Sternik, P.; Steinbeisser, H.; Sauerhoefer, S.; Janssen, B.; van der Woude, F.J.; Yard, B.A. A CTG polymorphism in the CNDP1 gene determines the secretion of serum carnosinase in Cos-7 transfected cells (2007), Diabetes, 56, 2410-2413.
[Sauerhoefer 2007] Sauerhoefer, S.; Yuan, G.; Braun, G.S.; Deinzer, M.; Neumaier, M.; Gretz, N.; Floege, J.; Kriz, W.; van der Woude, F.; Moeller, M.J. L-carnosine, a substrate of carnosinase-1, influences glucose metabolism (2007), Diabetes, 56, 2425-2432.
[Teufel 2002] Teufel, M.; Saudek, V.; Ledig, J.P.; Bernhardt, A.; Boularand, S.; Carreau, A.; Cairns, N.J.; Carter, C.; Cowley, D.J.; Duverger, D.; Ganzhorn, A.J.; Guenet, C.; Heintzelmann, B.; Laucher, V.; Sauvage, C.; Smirnova, T. Sequence identification and characterization of human carnosinase and a closely related non-specific dipeptidase (2002), J. Biol. Chem., 278, 6521-31.
[Kurata 2006] Kurata, H.; Fujii, T.; Tsutsui, H.; Katayama, T.; Ohkita, M.; Takaoka, M.; Tsuruoka, N.; Kiso, Y.; Ohno, Y.; Fujisawa, Y.; Shokoji, T.; Nishiyama, A.; Abe, Y.; Matsumura, Y. Renoprotective effects of l-carnosine on ischemia/reperfusion-induced renal injury in rats (2006), J. Pharmacol. Exp. Ther., 319, 640-647.
[Zschocke 2006] Zschocke, J.; Nebel, A.; Wicks, K.; Peters, V.; El Mokhtari, N.E.; Krawczak, M.; van der Woude, F.; Janssen, B.; Schreiber, S. llelic variation in the CNDP1 gene and its lack of association with longevity and coronary heart disease (2006), Mech. Ageing Dev., 127, 817-820.
[Otani 2008] Otani, H.; Okumura, A.; Nagai, K.; Okumura, N. Colocalization of a carnosine-splitting enzyme, tissue carnosinase (CN2)/cytosolic non-specific dipeptidase 2 (CNDP2), with histidine decarboxylase in the tuberomammillary nucleus of the hypothalamus (2008), Neurosci. Lett., 445, 166-169.
[Vistoli 2009] Vistoli, G.; Orioli, M.; Pedretti, A.; Regazzoni, L.; Canevotti, R.; Negrisoli, G.; Carini, M.; Aldini, G. Design, synthesis, and evaluation of carnosine derivatives as selective and efficient sequestering agents of cytotoxic reactive carbonyl species (2009), ChemMedChem, 4, 967-975.
[Unno 2008] Unno, H.; Yamashita, T.; Ujita, S.; Okumura, N.; Otani, H.; Okumura, A.; Nagai, K.; Kusunoki, M. Structural basis for substrate recognition and hydrolysis by mouse carnosinase CN2 (2008), J. Biol. Chem., 283, 27289-27299.
[Min 2008] Min, J.; Senut, M.C.; Rajanikant, K.; Greenberg, E.; Bandagi, R.; Zemke, D.; Mousa, A.; Kassab, M.; Farooq, M.U.; Gupta, R.; Majid, A. Differential neuroprotective effects of carnosine, anserine, and N-acetyl carnosine against permanent focal ischemia (2008), J. Neurosci. Res., 86, 2984-2991.
[Araujo 2008] Araujo, E.C.; Suen, V.M.; Marchini, J.S.; Vannucchi, H. Muscle mass gain observed in patients with short bowel syndrome subjected to resistance training (2008), Nutr. Res., 28, 78-82.
[Bompard-Gilles 1999] Bompard-Gilles, C.; Villeret, V.; Fanuel, L.; Joris, B.; Frère, J.M.; Van Beeumen, J. Crystallization and preliminary X-ray analysis of a new L-aminopeptidase-D-amidase/D-esterase activated by a Gly-Ser peptide bond hydrolysis (1999), Acta Crystallogr. Sect. D, 55, 699-701.
[Peters 2010] Peters, V.; Kebbewar, M.; Jansen, E.W.; Jakobs, C.; Riedl, E.; Koeppel, H.; Frey, D.; Adelmann, K.; Klingbeil, K.; Mack, M.; Hoffmann, G.F.; Janssen, B.; Zschocke, J.; Yard, B.A. Relevance of allosteric conformations and homocarnosine concentration on carnosinase activity (2010), Amino Acids, 38, 1607-1615.
[Yeum 2010] Yeum, K.J.; Orioli, M.; Regazzoni, L.; Carini, M.; Rasmussen, H.; Russell, R.M.; Aldini, G. Profiling histidine dipeptides in plasma and urine after ingesting beef, chicken or chicken broth in humans (2010), Amino Acids, 38, 847-858.
[Bellia 2009] Bellia, F.; Calabrese, V.; Guarino, F.; Cavallaro, M.; Cornelius, C.; De Pinto, V.; Rizzarelli, E. Carnosinase levels in aging brain: redox state induction and cellular stress response (2009), Antioxid. Redox Signal., 11, 2759-2775.
[Inaba 2010] Inaba, C.; Higuchi, S.; Morisaka, H.; Kuroda, K.; Ueda, M. Synthesis of functional dipeptide carnosine from nonprotected amino acids using carnosinase-displaying yeast cells (2010), Appl. Microbiol. Biotechnol., 86, 1895-1902.
[Fanuel 1999a] Fanuel, L.; Goffin, C.; Cheggour, A.; Devreese, B.; Van Driessche, G.; Joris, B.; Van, Beeumen, J.; Frère, J.M. The DmpA aminopeptidase from Ochrobactrum anthropi LMG7991 is the prototype of a new terminal nucleophile hydrolase family (1999), Biochem. J., 341, 147-155.
[Fanuel 1999b] Fanuel, L.; Thamm, I.; Kostanjevecki, V.; Samyn, B.; Joris, B.; Goffin, C.; Brannigan, J.; van Beeumen, J.; Fr่re, J.M. Two new aminopeptidases from Ochrobactrum anthropi active on D-alanyl-p-nitroanilide (1999), Cell. Mol. Life Sci., 55, 812-818.
[Stvolinsky 2010] Stvolinsky, S.L.; Bulygina, E.R.; Fedorova, T.N.; Meguro, K.; Sato, T.; Tyulina, O.V.; Abe, H.; Boldyrev, A.A. Biological activity of novel synthetic derivatives of carnosine (2010), Cell. Mol. Neurobiol., 30, 395-404.
[Heck 2006] Heck, T.; Limbach, M.; Geueke, B.; Zacharias, M.; Gardiner, J.; Kohler, H.P.; Seebach, D. Enzymatic degradation of beta- and mixed alpha,beta-oligopeptides (2006), Chem. Biodivers., 3, 1325-1348.
[Heck 2007] Heck, T.; Kohler, H.P.; Limbach, M.; Fl๖gel, O.; Seebach, D.; Geueke, B. Enzyme-catalyzed formation of beta-peptides: beta-peptidyl aminopeptidases BapA and DmpA acting as beta-peptide-synthesizing enzymes (2007), Chem. Biodivers., 4, 2016-2030.
[Komeda 2005] Komeda, H.; Asano, Y. A DmpA-homologous protein from Pseudomonas sp. is a dipeptidase specific for beta-alanyl dipeptides (2005), FEBS J., 272, 3075-3084.
[Bompard-Gilles 2000] Bompard-Gilles, C.; Villeret, V.; Davies, G.J.; Fanuel, L.; Joris, B.; Fr่re, J.M.; Van Beeumen, J. A new variant of the Ntn hydrolase fold revealed by the crystal structure of L-aminopeptidase D-ala-esterase/amidase from Ochrobactrum anthropi (2000), Structure, 8, 153-162.
[Zhang 2019] Zhang, S.; Albrecht, T.; Rodriguez-Nino, A.; Qiu, J.; Schnuelle, P.; Peters, V.; Schmitt, C.P.; van den Born, J.; Bakker, S.J.L.; Lammert, A.; Kraemer, B.K.; Yard, B.A.; Hauske, S.J. Carnosinase concentration, activity, and CNDP1 genotype in patients with type 2 diabetes with and without nephropathy (2019), Amino Acids, 51, 611-617 .
[Peters 2017] Peters, V.; Schmitt, C.P.; Weigand, T.; Klingbeil, K.; Thiel, C.; van den Berg, A.; Calabrese, V.; Nawroth, P.; Fleming, T.; Forsberg, E.; Wagner, A.H.; Hecker, M.; Vistoli, G. Allosteric inhibition of carnosinase (CN1) by inducing a conformational shift (2017), J. Enzyme Inhib. Med. Chem., 32, 1102-1110 .
[Zhang 2016] Zhang, S.; Lindner, H.; Kabtni, S.; Van Den Born, J.; Bakker, S.; Navis, G.; Kraemer, B.; Yard, B.; Hauske, S. Monoclonal antibody RYSK173 recognizes the dinuclear Zn center of serum carnosinase 1 (CN-1) Possible consequences of Zn binding for CN-1 recognition by RYSK173 (2016), PLoS ONE, 11, e0146831 .